RcnR - Enterobacteriales
Enterobacteriales, RegPrecise 3

Biological process: Cobalt resistance; Nickel resistance
Effector: Nickel ion, (Ni2+); Cobalt ion, (Co2+)
Regulator family: CsoR
Regulator type: Transcription factor
Regulation mode: repressor
Genomes: Salmonella typhimurium LT2 (2 genes); Klebsiella pneumoniae subsp. pneumoniae MGH 78578 (2 genes); Citrobacter koseri ATCC BAA-895 (2 genes); Escherichia coli str. K-12 substr. MG1655 (2 genes)
Most common sites: TACTCCCCCCCAGTA, TACTACCCCCCAGTA, TACTGGGGGGTAGTA, TACTGGGGGGGAGTA

Regulated gene orthologs, most conserved first:
- rcnR (Cobalt and nickel resistance transcriptional regulator RcnR): 4 of 4 genomes (STM3023, KPN_00424, CKO_04229, b2105)
- rcnA (Nickel/cobalt efflux transporter RcnA): 4 of 4 genomes (STM3024, KPN_00423, CKO_04230, b2106)
